Organism: Homo sapiens
Source: CORUM
Purification: cosedimentation; scintillation proximity assay
Reference: PMID 9498755

Subunits (3):
- IL12A (interleukin 12A): Interleukin-12 subunit alpha
- IL12RB2 (interleukin 12 receptor subunit beta 2): Interleukin-12 receptor subunit beta-2
- IL12B (interleukin 12B): Interleukin-12 subunit beta

Complex: IL12A-IL12B-IL12RB2 complex
Functions: signaling
